Candidate Homo sapiens genes, from OCR of the figure and alias matching: PTEN, TESK1, MTOR, F8, RHD, MT-CO2, EPOR

Caption: Impact of HCV infection on ILK signaling. A schematic of the ILK signaling canonical pathway produced using IPA and overlaid with genes identified by RNA-Seq and Microarray analysis. Genes highlighted in red are up-regulated, those in green are down-regulated. Gray genes are not detected to be altered.
Paper: Transcriptome Sequencing, Microarray, and Proteomic Analyses Reveal Cellular and Metabolic Impact of Hepatitis C Virus Infection In Vitro. Stephen D Woodhouse, et al. Hepatology. 2010 Aug;52(2):443-453. PMC3427885, Fig. 4
Pathway figure: Impact of HCV infection on ILK signaling
